N-tetradecanoylsphing-4-enine + H2O = sphing-4-enine + tetradecanoate
Rhea reaction RHEA:41287

Left side:
- N-tetradecanoylsphing-4-enine [N-tetradecanoylsphingosine]: CHEBI:72957; formula C32H63NO3, charge 0; SMILES CCCCCCCCCCCCC/C=C/[C@@H](O)[C@H](CO)NC(=O)CCCCCCCCCCCCC
- H2O [water]: CHEBI:15377; formula H2O, charge 0; SMILES O
Right side:
- sphing-4-enine [sphingosine(1+)]: CHEBI:57756; formula C18H38NO2, charge 1; SMILES CCCCCCCCCCCCC/C=C/[C@@H](O)[C@@H]([NH3+])CO
- tetradecanoate: CHEBI:30807; formula C14H27O2, charge -1; SMILES CCCCCCCCCCCCCC(=O)[O-]
Reaction SMILES (left to right): CCCCCCCCCCCCC/C=C/[C@@H](O)[C@H](CO)NC(=O)CCCCCCCCCCCCC.[H]O[H]>>CCCCCCCCCCCCC/C=C/[C@@H](O)[C@@H]([NH3+])CO.CCCCCCCCCCCCCC(=O)[O-]
Status: approved, chemically balanced.
Gene Ontology function: GO:0017040 N-acylsphingosine amidohydrolase activity
Specific form of: an N-acylsphing-4-enine + H2O = sphing-4-enine + a fatty acid (RHEA:20856)

Enzymes curated in Swiss-Prot (13 proteins, 8 organisms):
- Homo sapiens (Human): ASAH1, Acid ceramidase (Q13510; physiological direction right-to-left; experimental; PMID:12764132); ACER2, Alkaline ceramidase 2 (Q5QJU3; physiological direction left-to-right; experimental; PMID:20089856); ASAH2, Neutral ceramidase (Q9NR71; physiological direction right-to-left; by similarity)
- Rattus norvegicus (Rat): Asah1, Acid ceramidase (Q6P7S1; physiological direction right-to-left; by similarity); Asah2, Neutral ceramidase (Q91XT9; physiological direction right-to-left; experimental; PMID:11278489)
- Balaenoptera acutorostrata scammoni (North Pacific minke whale) (Balaenoptera davidsoni): ASAH1, Acid ceramidase (A0A383ZFX3; physiological direction right-to-left; by similarity)
- Bos taurus (Bovine): ASAH1, Acid ceramidase (Q17QB3; physiological direction right-to-left; by similarity)
- Heterocephalus glaber (Naked mole rat): ASAH1, Acid ceramidase (A0A0P6JG37; by similarity)
- Macaca fascicularis (Crab-eating macaque) (Cynomolgus monkey): ASAH1, Acid ceramidase (Q60HH4; physiological direction right-to-left; by similarity)
- Mus musculus (Mouse): Acer2, Alkaline ceramidase 2 (Q8VD53; physiological direction left-to-right; by similarity); Asah2, Neutral ceramidase (Q9JHE3; physiological direction right-to-left; by similarity); Asah1, Acid ceramidase (Q9WV54; physiological direction right-to-left; by similarity)
- Pan troglodytes (Chimpanzee): ASAH1, Acid ceramidase (A5A6P2; physiological direction right-to-left; by similarity)

Literature: PMID:12764132, PMID:20089856, PMID:11278489
